A drug

Properties
* Formula: C21H21NO4S
* Exact mass: 383.1191
* Mol weight: 383.46

Efficacy
* Antineoplastic, BET inhibitor

Targets
* BRD2
* BRD3
* BRD4
* BRDT

This drug is Trotabresib (USAN).
KEGG drug D12006

Classification
* Target-based classification of drugs > Protein kinases > Serine/threonine kinases > Other > BRD2
* Target-based classification of drugs > Protein kinases > Serine/threonine kinases > Other > BRD3
* Target-based classification of drugs > Protein kinases > Serine/threonine kinases > Other > BRD4
* Target-based classification of drugs > Protein kinases > Serine/threonine kinases > Other > BRDT

Cross-references
* CAS: 1706738-98-8
* PubChem: 497620419
* PDB-CCD: UHI[PDBj]
